Left side:
- N-(2-hydroxy-hexanoyl)-sphinganine [N-(2-hydroxyhexanoyl)sphinganine]: CHEBI:83248; formula C24H49NO4, charge 0; SMILES CCCCCCCCCCCCCCC[C@@H](O)[C@H](CO)NC(=O)C(O)CCCC
- UDP-alpha-D-galactose [UDP-α-D-galactose(2−)]: CHEBI:66914; formula C15H22N2O17P2, charge -2; SMILES O=c1ccn([C@@H]2O[C@H](COP(=O)([O-])OP(=O)([O-])O[C@H]3O[C@H](CO)[C@H](O)[C@H](O)[C@H]3O)[C@@H](O)[C@H]2O)c(=O)[nH]1
Right side:
- N-(2-hydroxyhexanoyl)-beta-D-galactosylsphinganine [N-(2-hydroxyhexanoyl)-β-D-galactosylsphinganine]: CHEBI:83257; formula C30H59NO9, charge 0; SMILES CCCCCCCCCCCCCCC[C@@H](O)[C@H](CO[C@@H]1O[C@H](CO)[C@H](O)[C@H](O)[C@H]1O)NC(=O)C(O)CCCC
- UDP [UDP(3−)]: CHEBI:58223; formula C9H11N2O12P2, charge -3; SMILES O=c1ccn([C@@H]2O[C@H](COP(=O)([O-])OP(=O)([O-])[O-])[C@@H](O)[C@H]2O)c(=O)[nH]1
- H(+) [hydron]: CHEBI:15378; formula H, charge 1; SMILES [H+]
Reaction SMILES (left to right): CCCCCCCCCCCCCCC[C@@H](O)[C@H](CO)NC(=O)C(O)CCCC.O=C1C=CN([C@@H]2O[C@H](COP(=O)([O-])OP(=O)([O-])O[C@H]3O[C@H](CO)[C@H](O)[C@H](O)[C@H]3O)[C@@H](O)[C@H]2O)C(=O)N1>>CCCCCCCCCCCCCCC[C@@H](O)[C@H](CO[C@@H]1O[C@H](CO)[C@H](O)[C@H](O)[C@H]1O)NC(=O)C(O)CCCC.O=C1C=CN([C@@H]2O[C@H](COP(=O)([O-])OP(=O)([O-])[O-])[C@@H](O)[C@H]2O)C(=O)N1.[H+]
Status: approved, chemically balanced.

Enzymes curated in Swiss-Prot (3 proteins, 3 organisms):
- Rattus norvegicus (Rat): Ugt8, 2-hydroxyacylsphingosine 1-beta-galactosyltransferase (Q09426; physiological direction left-to-right; experimental; PMID:8713090)
- Homo sapiens (Human): UGT8, 2-hydroxyacylsphingosine 1-beta-galactosyltransferase (Q16880; physiological direction left-to-right; by similarity)
- Mus musculus (Mouse): Ugt8, 2-hydroxyacylsphingosine 1-beta-galactosyltransferase (Q64676; physiological direction left-to-right; by similarity)

Literature: PMID:8713090

These participants make up RHEA:43404: N-(2-hydroxy-hexanoyl)-sphinganine + UDP-alpha-D-galactose = N-(2-hydroxyhexanoyl)-beta-D-galactosylsphinganine + UDP + H(+)
Specific form of: an N-(2-hydroxyacyl)-sphinganine + UDP-alpha-D-galactose = an N-(2-hydroxyacyl)-beta-D-galactosyl-sphinganine + UDP + H(+) (RHEA:44892)
